Organism: Homo sapiens
Assembly: Heterotrimer

Components:
- IL1B processed chain (Interleukin-1 beta, UniProt P01584-PRO_0000015302), 1 copy
- IL1R1 processed chain (Interleukin-1 receptor type 1, UniProt P14778-PRO_0000415344), 1 copy
- IL1RAP (Interleukin-1 receptor accessory protein, UniProt Q9NPH3), 1 copy

Disease: Alzheimer disease [MONDO:0004975]. A progressive, neurodegenerative disease characterized by loss of function and death of nerve cells in several areas of the brain leading to loss of cognitive function such as memory and language.; Multiple sclerosis [MONDO:0005301]. A progressive autoimmune disorder affecting the central nervous system resulting in demyelination. Patients develop physical and cognitive impairments that correspond with the affected nerve fibers.; IL-1b plays a critical part in driving neuroinflammation and pathology in the diabetic retina [EFO:0003770] leading to diabetic retinopathy, a chronic, pathological complication associated with diabetes mellitus, where retinal damages are incurred due to microaneurysms in the vasculature of the retina, progressively leading to abnormal blood vessel growth, and swelling and leaking of fluid from blood vessels, resulting in vision loss or blindness.
PDB structures: 1ITB, 4DEP, 4GAF
Evidence: physical interaction evidence used in manual assertion (ECO:0000353); intact:EBI-15975111
References: PMID 27264686, PMID 33391283, PMID 31281320, PMID 23847621, PMID 30893590, PMID 28534174, PMID 28495184, PMID 35269739

Complex: Interleukin-1 beta ligand-soluble receptor type 1 complex
Complex Portal accession: CPX-9128
Also called: IL1B-IL1R1-IL1R3 complex; IL1B-IL1R1-IL1RAcP complex; IL1B-IL1R1-IL1RAP complex; IL1B-IL1RT1-IL1AP complex; IL1B-IL1Ralpha-IL1AP complex; IL1F2-IL1R1-IL1AP complex; Catabolin-IL1R1-IL1AP complex; IL1B-sIL1R1-IL1RAP complex

Complex formed on the binding of a pre-bound extracellular interleukin-1 beta (IL1B) and a soluble form of its receptor, interleukin-1R1 (IL1R1) to its coreceptor, interleukin-1 receptor accessory protein (IL1RAP). Recruitment of IL1RAP completes complex assembly and initiates activation of the NFKB signalling pathway. A member of the IL1 family of cytokines, IL1B is closely related to interleukin-1 alpha (IL1A, P01583) carrying out similar biological functions by binding to their shared receptor complex. Although both IL1A and IL1B function via the same IL1R1 to drive an inflammatory response, IL1A is thought to act as an alarmin which regulates local inflammation while IL1B acts as a master regulator of systemic inflammation. IL1B is an inducible cytokine produced mainly by blood myeloid cells, pathogenic lymphocytes and the central nervous system's (CNS) microglia and astroyctes during autoimmune, metabolic and neurodegenerative disorders. IL1 activity is regulated by two forms of the IL1R1: a membrane-bound form (mIL1R1, CPX-527) and a soluble form (sIL1R1, this complex) created through proteolytic release of the ectodomain (ECD) of mIL1R1 by matrix metalloproteases. The ECD in both forms is vital for ligand recognition and binding. Both forms of IL1R1 are biologically active, mediating an inflammatory response through agonistic and antagonistic regulation of cytokine activity.

Properties: IL1B, the ligand component of this complex is a 12-stranded beta sheet structure arranged in 3 similar lobes around a central axis, with the loop between strands 4 and 5 thought to play a role in receptor binding. IL1B is synthesized as a precursor protein and remains inactive until enzymatic cleavage and removal of the n-terminus by caspase-1 (CPX-952), caspase-8 (CPX-975) or other cysteine proteases. Proteolytic processing unmasks key residues, enabling IL1B's signature C-terminal beta-trefoil motif to interact with its receptor, ILR1. sIL1R1, the receptor component of this complex is a soluble ECD containing three Ig-like domains (D1, D2 and D3). The three Ig-like subdomains in the extracellular region of IL1R1 wrap around the 12-stranded beta-trefoil of IL1B, forming a composite binding interface for the recruitment of IL1RAP. A linker between D2/D3 is thought to confer additional flexibility to sIL1R1 than mIL1R1, in which conformational freedom is restricted, suggesting the two forms of the IL1R1 play different roles in cytokine recruitment and signalling.

Gene Ontology: positive regulation of MAPK cascade (GO:0043410); interleukin-1, Type I, activating receptor activity (GO:0004909); interleukin-1 receptor complex (GO:0045323); positive regulation of inflammatory response (GO:0050729); interleukin-1-mediated signaling pathway (GO:0070498); positive regulation of I-kappaB kinase/NF-kappaB signaling (GO:0043123)